Ppp6r2 (MGI:MGI:1918724)
Organism: Mus musculus
Type: Gene Ontology causal activity model

Annotated activities:
- Ppp6r2 has protein phosphatase binding [sequence alignment: PMID 16769727]
- Ppp6r2 has protein phosphatase regulator activity [sequence alignment: PMID 16769727]